Current model of oncogenic signaling in CALR-mutant clones
Challenges in the Evolving Role of Calreticulin as a Promising Target for Precision Medicine in Myeloproliferative Neoplasms. Alessandro Costa, et al. Cancers (Basel). 2025 Nov;17(21). PMC12606764, F1

Current model of oncogenic signaling in CALR-mutant clones. CALRwt contributes to protein folding, Ca2+ homeostasis in ER, and PLC-mediated MHC-I assembly. TPO-dependent activation of MPL drives ligand-mediated JAK/STAT signaling that support proliferation, survival, differentiation and migration. CALRwt assists proper MPL folding while remaining ER-retained. CALRmut lacks the C-terminal KDEL retention signal, enabling its dislocation into the Golgi and secretory pathway. The mutant C-terminus, generated by a frameshift, induces conformational changes in the N-domain, increasing accessibility to the lectin-binding pocket and facilitating aberrant interactions with immature N-glycans and the D1 domain of MPL. This interaction occurs in the ER and Golgi and allows the CALRmut-MPL complex to traffic to the cell surface, where CALRmut acts as a cytokine, inducing ligand-independent MPL dimerization and constitutive JAK/STAT activation. Additional consequences include abnormal UPR activation, disrupted Ca2+ homeostasis, and immune escape due to defective MHC-I assembly. Created in BioRender. Costa, A. (2025) https://BioRender.com/6cdrn75. Abbreviations: CALR, calreticulin; ER, endoplasmic reticulum; MHC-I, major histocompatibility complex class I; MPN, myeloproliferative neoplasm; PLC, peptide-loading complex; sTFR1, soluble transferrin receptor 1; TPO, thrombopoietin; UPR, unfolded protein response

Text mining of the figure suggests these Homo sapiens genes: TPO, MPL, TAP1, TAP2, MTOR, CALR
